Mitochondria and lysosomes in ferroptosis
The Mechanism of Ferroptosis and Applications in Tumor Treatment. Xinyue Lin, et al. Front Pharmacol. 2020;11:1061. PMC7388725, F2

The role of mitochondria and lysosomes in ferroptosis. Inhibition of glutamine decomposition pathway and internalization of mitochondrial Fe2+ reflect the indispensability of mitochondria in ferroptosis. Autophagy-dependent ferroptosis also occurs in lysosomes, which involves the participation of multiple proteins. (SLC7A11, the glutamate/cystine antiporter solute carrier family 7 member 11; SLC3A2, the glutamate/cystine antiporter solute carrier family 3 member 2; GSL2, glutaminase 2; GOT1, glutamic-oxaloacetic transaminase 1; α-KG, α-ketoglutarate; TCA, tricarboxylic acid cycle; AOA, amino-oxyacetate; LIP, labile iron pool; CISD1, CDGSH iron sulfur domain 1; ROS, reactive oxygen species; NCOA4, nuclear receptor coactivator 4; HSP90, heat shock protein 90; GPX4, glutathione peroxidases 4; VADC, voltage-dependent anion channel.)

Automatic matches of the figure's words to Homo sapiens gene names (unchecked): GLS2, NCOA4, FES, STEAP3, FH, MAL, STAT3, CISD1, GPX4, VDAC2
Automatic matches of the figure's words to Mus musculus gene names (unchecked): Gls2, Ncoa4, Fes, Steap3, fh, Mal, Stat3, Cisd1, Gpx4, Vdac2
